The Virus Matrix Protein (VMP) Family (TC 9.A.73)

Transporter Classification Database family. Class 9: Incompletely Characterized Transport Systems; subclass 9.A: Recognized transporters of unknown biochemical mechanism. 10 transport systems.

9.A.73.1.1  The Ebola Virus matrix protein, VP40, of 328 aas. It promotes virus assembly and budding by interacting with host lipids as well as proteins of the multivesicular body pathway and facilitates virus budding by interacting with the nucleocapsid and the plasma membrane. Specific interactions with membrane-associated GP and VP24 during the budding process also occurs. The hexamer seems to be involved in budding while the octamer binds RNA (Johnson et al. 2006). The high resolution structure of the N-terminal domain with RNA is available (1H2C_A) (Radzimanowski et al. 2014). In vitro, it catalyzes lipid flipping and therefore could be a flippase or a scramblase (RV Stahelin, personal communication). See family description for more details.
  Example: VP40 of Ebola Virus
  Substrates: phospholipid
  Protein: VP40 (Q05128) - Matrix protein VP40 - Zaire ebolavirus (strain Mayinga-76) (ZEBOV) (Zaire Ebola virus) - Virion membrane / Peripheral membrane protein
  Structures: 1H2C, 1H2D, 2KQ0, 4EJE, 4LDB, 4LDD, 4LDI, 4LDM

9.A.73.1.2  Viral protein VP40 of 303 aas.
  Example: VP40 of Marburg marburgvirus
  Protein: K4MR86 - Viral protein 40 - Marburg marburgvirus

9.A.73.1.3  Bat Virus VP40 protein of 329 aas
  Example: VP40 of Lloviu cuevavirus (LLOV)
  Substrates: phospholipid
  Protein: G8EFI3 - VP40 - Lloviu cuevavirus (isolate Bat/Spain/Asturias-Bat86/2003) (LLOV) - 1 TMS

9.A.73.2.1  Vesicular Stomatitis Virus (VSV) matrix protein of 229 aas
  Example: M protein of VSV
  Protein: M (P03519) - Matrix protein - Vesicular stomatitis Indiana virus (strain San Juan) (VSIV) - Virion membrane / Peripheral membrane protein

9.A.73.2.2  
  Protein: U3LZD6

9.A.73.2.3  
  Protein: B9T2P7

9.A.73.3.1  Rabies Virus matrix protein of 202 aas.
  Example: M protein of Rabies Virus
  Protein: M (P16287) - Matrix protein - Rabies virus (strain SAD B19) (RABV) - 1 TMS - Virion membrane / Peripheral membrane protein

9.A.73.3.2  
  Protein: J7K3B8

9.A.73.4.1  Mumps virus matrix protein of 375 aas.
  Example: M protein of Mumps Virus
  Protein: M (P33482) - Matrix protein - Mumps virus (strain SBL) (MuV) - Virion

9.A.73.4.2  Measles Virus matrix protein of 335 aas.
  Example: M protein of Measles Virus
  Protein: M (P35976) - Matrix protein - Measles virus (strain Edmonston-AIK-C vaccine) (MeV) (Subacute sclerose panencephalitis virus) - Virion